# mmu-miR-421-5p

Organism: Mus musculus
Source: miRTarBase
Content: experimentally tested microRNA to target interactions; genes are those of the organism named

Repressed targets with strong evidence (1):
- Pink1 (PTEN induced putative kinase 1): Immunoblot, Luciferase reporter assay, qRT-PCR; PMID 26184432
